Relations of Homo sapiens AKAP13 in Comparative Toxicogenomics Database, through Pathway Commons
Pathway Commons computed the links between genes from records about chemicals. Many just mean that two genes share a chemical or a treatment in the cited papers.

AKAP13 changes the state of CACNA1C [PMID 24701590]; CREB1 [PMID 24701590].
AKAP13 controls expression of ADRA2C [PMID 24701590].
AKAP13 has its expression controlled by EGF [PMID 24758408].
AKAP13 has its state changed by OGA.
AKAP13 is affected by (-)-epigallocatechin 3-gallate [PMID 22079256]; 1-chloro-2,4-dinitrobenzene; 17beta-estradiol [PMID 19167446, 20660070, 24758408]; 2,2',4,4'-Tetrabromodiphenyl ether [PMID 31675489]; 2,3,7,8-tetrachlorodibenzodioxine [PMID 21296121, 33387578]; 2,4,6-tribromophenol [PMID 31675489]; 2,4-dibromophenyl 2,4,6-tribromophenyl ether [PMID 31675489]; 2-methylcholine [PMID 21179406]; 3,3',4,4'-tetrachlorobiphenyl [PMID 20638727]; 3,3',5,5'-tetrabromobisphenol A [PMID 31675489]; 3-methylcholanthrene [PMID 20348232]; 4,4'-sulfonyldiphenol [PMID 31601247]; Arsenic Trioxide [PMID 20458559]; CGP 52608 [PMID 28238834]; Enterolactone [PMID 19167446]; FR900359 [PMID 37730182]; Lactic Acid [PMID 30851411]; Selenium [PMID 19244175]; Vitamin E [PMID 19244175]; acrolein [PMID 32699268]; alpha-pinene [PMID 32699268]; benzo[a]pyrene [PMID 27901495]; benzo[a]pyrene diol epoxide I [PMID 19150397, 20018196]; bisphenol A [PMID 31601247, 31675489]; bisphenol F [PMID 31601247].
AKAP13 is affected by caffeine [PMID 35688186]; chromium(6+) [PMID 30690063]; cisplatin [PMID 19561079]; copper(II) sulfate [PMID 19549813]; coumarin [PMID 35688186]; coumestrol [PMID 19167446]; cyclosporin A [PMID 25562108]; decabromodiphenyl ether [PMID 31675489]; dicrotophos [PMID 28302478]; doxorubicin [PMID 29803840]; enzyme inhibitor [PMID 23301498]; fulvestrant [PMID 31601247]; gallic acid [PMID 34408198]; hexadecanoic acid [PMID 28073184]; methylmercury chloride [PMID 26272509]; ozone [PMID 32699268]; paracetamol [PMID 17562736, 25458485]; potassium chromate [PMID 22079256, 22714537]; progesterone [PMID 20660070, 20864642]; sodium arsenite [PMID 28595984]; sunitinib [PMID 31533062]; testosterone enanthate [PMID 17440010]; valproic acid [PMID 25979313, 29154799]; versicolorin A [PMID 32106047]; volatile organic compound [PMID 32699268].
AKAP13 is affected by vorinostat [PMID 27188386].
AKAP13 is in a complex with AHR; RORA.